Recombinase (HR Recombinase complex)
Signalling relations curated in SPIKE. Organism: Homo sapiens.
A large recombinase complex (composed of RAD50, RAD51, RAD54, XRCC2 and XRCC3) is recruited to the DNAbreak site in a BRCA2-dependent manner to mediate HR  S. Katyal, P.J. McKinnon / Mechanisms of Ageing and Development 129 (2008) 483-491

Complex with members: RAD50, RAD51, RAD52, RAD54L, XRCC2, XRCC3
Interacts with: HR [PMID 18455751]